Organism: Arabidopsis thaliana
Source: AraCyc PMN 17

Reactions in order:
1. a plant soluble heteroglycan + D-glucopyranose <=> a plant soluble heteroglycan + maltose (EC 2.4.1.25)
   enzyme: β-maltose 4-α-glucanotransferase, encoded by AT2G40840; evidence: PMID 14996213, 16640603, 17028209. Note: DPE2 (disproportionating enzyme 2) is a cytosolic enzyme involved in metabolizing maltose exported from the chloroplast during starch degradation. dpe2 mutant plants have higher levels of starch at the end of the night than wild type plants and they also have elevated levels of maltose and decreased levels of sucrose overall which is consistent with the proposed role for DPE2 in sucrose biosynthesis [PMID 14996213]. As an α-glucanotransferase, DPE2 transfers a donor glycosyl unit to an acceptor, releasing glucose in the process. Early examinations of this enzyme showed that it could use the non-physiologically relevant glycogen as an acceptor [PMID 14996213]. Further in vitro experiments show that it can use glucose, glycogen, and maltose as a glycosyl donor and can act on a wide variety of substrates including monosaccharides (such as glucose, D-mannose and D-xylose) and maltodextrins such as maltotriose [PMID 16640603]. However, several lines of evidence now suggest that the poorly defined class of compounds referred to as Soluble HeteroGlycans (SHG) likely serve as the physiologically relevant acceptor of DPE2-donated glucosyl units in the cytosol [PMID 16640603]. And, there is also evidence that DPE2 uses the maltose anomeric form of maltose produced from starch degradation in the chloroplast as its preferred substrate [PMID 17028209].
2. D-glucopyranose + ATP => D-glucopyranose 6-phosphate + ADP + H+ (EC 2.7.1.1, 2.7.1.2)
   enzyme: hexokinase, encoded by AT1G47845, AT5G62573
   enzyme: hexokinase, encoded by HXK2 (AT2G19860); evidence: PMID 9014361, 10402427. Note: The Arabidopsis thaliana gene HXK2 was selected for its ability to complement the phenotype of the hxk1 hxk2 yeast double mutant, which completely lacks hexokinase (HXK) activity. The gene allowed the recombinant yeast strains to grown on media supplemented with fructose [PMID 9014361]. In spite of their ability to confer fructose utilization to the recombinant yeast, the enzyme encoded by this gene is unlikely to be a fructokinase as it is able to phosphorylate glucose (data not shown in [PMID 9014361]). A later study showed that its paralog Hexokinase-1 was indeed able to catalyze the phosphorylation of both glucose and fructose [PMID 10402427], although the enzyme shows a definite preference for the former. This, however, has not been demonstrated for the enzyme encoded by HXK2.
   enzyme: glucokinase, encoded by AT4G37840, AT3G20040, AT1G50460
   enzyme: hexokinase, encoded by HXK1 (AT4G29130); evidence: PMID 10402427, 9014361, 16376570. Note: The Arabidopsis thaliana gene HXK1 was selected for its ability to complement the phenotype of the hxk1 hxk2 yeast double mutant, which completely lacks hexokinase (HXK) activity. The gene allowed the recombinant yeast strains to grown on media supplemented with fructose [PMID 9014361]. In spite of their ability to confer fructose utilization to the recombinant yeast, the enzyme encoded by this gene is unlikely to be a fructokinase as it is able to phosphorylate glucose (data not shown [PMID 9014361]). However, a later study showed that the enzyme was indeed able to catalyze the phosphorylation of both glucose and fructose [PMID 10402427], although the enzyme shows a definite preference for the former.
   enzyme: glucokinase//fructokinase, encoded by AT1G47840
3. D-glucopyranose 6-phosphate <=> α-D-glucopyranose 1-phosphate (EC 5.4.2.2)
   enzyme: phosphoglucomutase, encoded by PGM (AT5G51820)
   enzyme: phosphoglucomutase (alpha-D-glucose-1,6-bisphosphate-dependent), encoded by AT5G17530, AT1G23190, AT1G70820, AT1G70730
4. a plant soluble heteroglycan + phosphate => a plant soluble heteroglycan + α-D-glucopyranose 1-phosphate (EC 2.4.1.1)
   enzyme: SHG α-glucan phosphorylase, encoded by AT3G46970. Note: PHS2 (α-glucan phosphorylase 2) is a cytosolic enzyme involved in sucrose biosynthesis in the cytosol. It appears to be indirectly involved in starch degradation. In this process the maltose released from starch degradation in the chloroplast exported via MEX1 is used by DPE2 to attach glucosyl units to the poorly defined class of compounds referred to as Soluble HeteroGlycans (SHG). PHS2 can then liberate this deposited glucose in the form of α-D-glucopyranose 1-phosphate [PMID 16980562, 23393426, 16640603]. This model is supported by the observation that phs2 mutant plants have elevated levels of maltose at night as well as by in vitro and in vivo evidence that PHS2 acts on SHG [PMID 16980562, 16640603].
   follows step 1
5. α-D-glucopyranose 1-phosphate + UTP + H+ <=> UDP-α-D-glucose + pyrophosphate (EC 2.7.7.64, 2.7.7.9)
   enzyme: UTP:glucose-1-phosphate uridylyltransferase, encoded by AT5G52560; evidence: PMID 16757173, 19509290. Note: USP is a UDP-sugar pyrophosphorylase with a broad substrate specificity [PMID 16757173, 17341835]. Therefore it is likely to participate in several related nucleotide sugar salvage pathways. It may also contribute to the de novo biosynthesis of UDP-GlcA via the UDP-α-D-glucuronate biosynthesis (from myo-inositol) pathway [PMID 16757173]. In one study, it was shown to have a preference for α-D-glucuronate 1-phosphate in the forward direction and UDP-α-D-glucuronate in the reverse direction in vitro. The enzyme also had a strict preference for UTP as a nucleotide donor and required Mn2+ or Mg2+ but did not function with Ca2+ [PMID 16757173]. There is some disagreement about whether the enzyme acts on β-L-arabinose 1-phosphate and α-D-xylose 1-phosphate at physiologically relevant levels [PMID 16757173, 17341835]. There was also no direct characterization of the ability of USP to act on α-D-galacturonate 1-phosphate (GalA-1-P), however, if purified recombinant USP is added to a reaction mixture containing the products of GalAK, including GalA-1-P, then UDP-α-D-galacturonate is formed [PMID 19509290]. Expression analysis indicates that USP transcripts are present in Arabidopsis seedlings, rosettes, and inflorescences and UDP-glucuronate pyrophosphorylase activity can also be detected in these organs and tissues although it cannot be conclusively attributed to USP [PMID 16757173].
   enzyme: ADP:glucose-1-phosphate adenylyltransferase, encoded by AT5G18200; evidence: PMID 16519510
   enzyme: glucose-1-phosphate uridylyltransferase, encoded by AT2G35020; evidence: PMID 20557289. Note: UDP-N-acetylglucosamine (UDP-GlcNAc) is an essential precursor for glycoprotein and glycolipid biosynthesis in plants and it can also serve as a regulatory modification on signaling proteins. This enzyme, GlcNAc1pUT2, is capable of synthesizing UDP-N-acetyl-α-D-glucosamine (UDP-GlcNAc) from UTP and N-acetyl-α-D-glucosamine 1-phosphate in vitro [PMID 20557289]. It can also catalyze the reverse reaction using UDP-GlcNAc and the less common 4-epimer, UDP-N-acetyl-D-galactosamine (UDP-GalNAc) [PMID 20557289]. In addition, unlike the related protein GlcNAc1pUT1, this enzyme can also act on α-D-glucopyranose 1-phosphate.
   enzyme: UTP-monosaccharide-1-phosphate uridylyltransferase, encoded by AT3G56040, AT5G17310
   follows step 3
6. α-D-glucose 6-phosphate <=> β-D-fructofuranose 6-phosphate (EC 5.3.1.9)
   enzyme: glucose-6-phosphate isomerase, encoded by AT5G42740
   enzyme: phosphoglucose isomerase, encoded by PGI1 (AT4G24620); evidence: PMID 10806248. Note: An Arabidopsis mutant (pgi1-1) with a missense mutation of the PGI1 gene has a reduced plastidic phosphoglucose isomerase (PGI) activity representing only 6.5% of that of the wild-type [PMID 10806248]. The mutant is deficient in starch synthesis.
   follows step 2
7. UDP-α-D-glucose + β-D-fructofuranose 6-phosphate => sucrose 6F-phosphate + UDP + H+ (EC 2.4.1.14)
   enzyme: sucrose-phosphate synthase, encoded by SPSC (AT4G10120), AT1G04920, AT5G11110
   enzyme: sucrose-phosphate synthase, encoded by SPSA1 (AT5G20280); located in cytosol
   follows step 5
8. sucrose 6F-phosphate + H2O => sucrose + phosphate (EC 3.1.3.24)
   enzyme: sucrose-phosphate phosphatase, encoded by AT1G51420, AT3G54270, AT2G35840, AT3G52340

Genes (31): DPE2, AT1G47845, HXK2, HKL3, ATHXK4, AT5G62573, HKL1, HXK1, HXK3, PGM, AT5G17530, PGM3, AT1G70820, PGM2, PHS2, USP, AT5G18200, GlcNAc1pUT2, UGP3, UGP2, AT5G42740, PGI1, ATSPS4F, SPS3F, SPS1F, SPS2F, SPP1, AT3G54270, AT2G35840, SPP2, UGP1

The pathway described above is: sucrose biosynthesis II

Identifier: PWY-7238
Pathway class: Sucrose Biosynthesis
Linked pathways: D-glucopyranose -> starch degradation II -> D-glucose => D-glucose; maltose -> starch degradation II
References: PMID 16661543, 17080591, 20696445, 14996213, 23393426, 16640603, 16980562

Summary:
Supporting evidence for this pathway in Arabidopsis thaliana col: Enzyme(s) that catalyzes one or more of the key reactions in this pathway were predicted in Arabidopsis thaliana col. Summary from MetaCyc: General Background Sucrose is an important disaccharide in plants and plays a major role in moving carbon through the plant via the phloem from "source" tissues such as photosynthesizing leaves to "sink" tissues such as roots [PMID 23393426]. In the light, triose phosphate, the product of photosynthetic carbon fixation, is transported from the chloroplast into the cytoplasm where it is transformed to hexose phosphate by enzymes of the gluconeogenesis pathway. These hexoses are then used in sucrose biosynthesis. However, as shown in this pathway, sucrose is also produced from the degradation of starch reserves using maltose and β-D-glucopyranose exported from the chloroplast [PMID 23393426]. About This Pathway During starch breakdown in the chloroplast, maltose and β-D-glucopyranose are liberated through a cascade of different enzymatic reactions. maltose can then be transported to the cytosol via MEX1 while β-D-glucopyranose can be transported by pGlcT. In the cytosol, the maltose is used by DPE2 to attach glucosyl units to the poorly defined class of compounds referred to as Soluble HeteroGlycans (SHG). This liberates one glucose directly, but PHS2 can also liberate the deposited glucose from SHG in the form of α-D-glucopyranose 1-phosphate [PMID 16980562, 23393426, 16640603]. This can then be used in a series of reactions shared with the other sucrose biosynthesis pathway. Namely, α-D-glucopyranose 1-phosphate can be converted to UDP-α-D-glucose and then sucrose via a sucrose 6F-phosphate intermediate. Meanwhile, the β-D-glucopyranose derived from starch degradation can be converted to β-D-glucose 6-phosphate vias the activity of cytosolic hexokinase. This product can also then be funneled toward the production of α-D-glucopyranose 1-phosphate via the activity of a phosphoglucomutase. There is another enzyme that can form sucrose - EC 2.4.1.13. However, the name of this latter enzyme is misleading, since it has been shown that under most physiological conditions it catalyzes a sucrose cleavage reaction, and is thus involved in sucrose degradation (see sucrose degradation II (sucrose synthase)).
